# PCNA homotrimer
Organism: Schizosaccharomyces pombe 972h-
Complex Portal accession: CPX-547
Also called: PCNA complex; Proliferating Cell Nuclear Antigen complex; Proliferating Cell Nuclear Antigen
Assembly: Homotrimer.

Role in DNA replication, repair, cell-cycle control, and chromatin remodeling. Exists as a double back-to-back homotrimeric ring which encircles double-stranded DNA and slides spontaneously across it. Loaded onto at template-primer junctions synthesized on unwound DNA during S phase in an ATP-dependent process by replication factor C (CPX-546), where it recruits replicative DNA polymerases and stimulates their activity. The process of chromatin assembly is tightly coupled to DNA replication or repair and the double homotrimer allows DNA polymerase delta to binds to one homotrimer whilst the chromatin assembly factor-1 CNOT7 binds to the other.

Properties: MW = 100kDa (homotrimer), the double homotrimer = 200kDa. The inner cavity of the protein ring has a diameter of about 30 A. The inner surface of the ring has a positive electrostatic potential with as many as 10 positively charged amino acids per subunit protruding from alpha helices inward into the central cavity.

Gene Ontology: PCNA complex (GO:0043626); DNA polymerase processivity factor activity (GO:0030337); positive regulation of DNA repair (GO:0045739); positive regulation of DNA replication (GO:0045740); DNA binding (GO:0003677); nucleus (GO:0005634)

Components:
pcn1 (DNA sliding clamp PCNA, UniProt Q03392), 3 copies

Evidence: biological system reconstruction evidence based on orthology evidence used in manual assertion (ECO:0005544)
References: PMID 15210332